Cationic antimicrobial peptide (CAMP) resistance, dltABCD operon
KEGG module M00725
Class: Signature modules > Gene set > Drug resistance

Required orthologs, block by block
1. two-component system, OmpR family, sensor histidine kinase GraS (graS, K19077)
2. two-component system, OmpR family, response regulator protein GraR (graR, K19078)
3. complex of D-alanine--poly(phosphoribitol) ligase subunit 1 (dltA, K03367) + membrane protein involved in D-alanine export (dltB, K03739) + D-alanine--poly(phosphoribitol) ligase subunit 2 (dltC, K14188) + D-alanine transfer protein (dltD, K03740)

Logical definition
K19077 K19078 K03367+K03739+K14188+K03740

Organisms with the complete set
95 genomes: Bacteria 95
Including Sulfitobacter donghicola, Staphylococcus aureus subsp. aureus N315 (MRSA/VSSA), Staphylococcus aureus subsp. aureus Mu50 (MRSA/VISA), Staphylococcus aureus subsp. aureus Mu3 (MRSA/hetero-VISA), Staphylococcus aureus subsp. aureus JH1 (MRSA/VSSA), Staphylococcus aureus subsp. aureus JH9 (MRSA/VISA)

Pathways
Cationic antimicrobial peptide (CAMP) resistance (map01503)

Comment
Resistance mechanism: addition of alanine to teichoic acids

References
Falord M et al. GraXSR proteins interact with the VraFG ABC transporter to form a five-component system required for cationic antimicrobial peptide sensing and resistance in Staphylococcus aureus. Antimicrob Agents Chemother 56:1047-58 (2012) doi:10.1128/AAC.05054-11
Yang SJ et al. The Staphylococcus aureus two-component regulatory system, GraRS, senses and confers resistance to selected cationic antimicrobial peptides. Infect Immun 80:74-81 (2012) doi:10.1128/IAI.05669-11
Otto M. Staphylococcus epidermidis--the 'accidental' pathogen. Nat Rev Microbiol 7:555-67 (2009) doi:10.1038/nrmicro2182
Falord M et al. Investigation of the Staphylococcus aureus GraSR regulon reveals novel links to virulence, stress response and cell wall signal transduction pathways. PLoS One 6:e21323 (2011) doi:10.1371/journal.pone.0021323
